MNXR195840: R05404

Reaction: 2-Hydroxy-6-oxoocta-2,4,7-trienoate (MNXM1369021) + H(+) (MNXM1) = 3-Vinylcatechol (MNXM6850) + O2 (MNXM735438)
Mass and charge balanced.
Compounds:
- 2-Hydroxy-6-oxoocta-2,4,7-trienoate (MNXM1369021; seedM:cpd04362), C8H7O4, charge -1, SMILES C=CC(=O)CC=CC(=O)C(=O)[O-]
- H(+) (MNXM1; mnx:PROTON), H, charge 1, SMILES [H+]
- 3-Vinylcatechol (MNXM6850; keggC:C07085), C8H8O2, charge 0, SMILES C=CC1=C(O)C(O)=CC=C1
- O2 (MNXM735438; chebi:15379), O2, charge 0, SMILES O=O
EC numbers: 1.13.11.2 (catechol 2,3-dioxygenase)

The same reaction in each source database:
- ModelSEED rxn03704 (R05404): O2 + 3-Vinylcatechol = H+ + 2-Hydroxy-6-oxoocta-2,4,7-trienoate
